Pathway: purine nucleotide biosynthesis
Organism: Yersinia enterocolitica serotype O:8 / biotype 1B (strain NCTC 13174 / 8081)

Class: Purine metabolism

Regulator: HTH-type transcriptional repressor PurR, gene purR (YE2158), UniProt A1JP52
  Function: Is the main repressor of the genes involved in the de novo synthesis of purine nucleotides, regulating purB, purC, purEK, purF, purHD, purL, purMN and guaBA expression. PurR is allosterically activated to bind its cognate DNA by binding the purine corepressors, hypoxanthine or guanine, thereby effecting transcription repression.
